acetyl-CoA:acetoacetyl-CoA C-acetyltransferase (thioester-hydrolysing, carboxymethyl-forming)
KEGG reaction R01978

Equation
(S)-3-Hydroxy-3-methylglutaryl-CoA + CoA <=> Acetyl-CoA + H2O + Acetoacetyl-CoA

Compounds
* H2O (C00001, H2O)
* CoA (C00010, C21H36N7O16P3S)
* Acetyl-CoA (C00024, C23H38N7O17P3S)
* Acetoacetyl-CoA (C00332, C25H40N7O18P3S)
* (S)-3-Hydroxy-3-methylglutaryl-CoA (C00356, C27H44N7O20P3S)

Substrate-product pairs
* CoA / Acetyl-CoA (RC00004)
* Acetoacetyl-CoA / (S)-3-Hydroxy-3-methylglutaryl-CoA (RC00503)

Pathways
* Valine, leucine and isoleucine degradation (map00280)
* Butanoate metabolism (map00650)
* Terpenoid backbone biosynthesis (map00900)
* Metabolic pathways (map01100)
* Biosynthesis of secondary metabolites (map01110)

Modules
* Ketone body biosynthesis, acetyl-CoA => acetoacetate/3-hydroxybutyrate/acetone (M00088)
* C5 isoprenoid biosynthesis, mevalonate pathway (M00095)
* C5 isoprenoid biosynthesis, mevalonate pathway, archaea (M00849)

Enzymes
* 4.1.3.6 citrate (pro-3S)-lyase (EC 2.3.3.10)

Orthologs
* hydroxymethylglutaryl-CoA synthase (HMGCS, K01641): human HMGCS1, HMGCS2; budding yeast ERG13; Arabidopsis HMGS

Comment
* possibly two-step reaction (acetoacetyl-CoA-lyase, thioester-hydrolysing)

Cross-references
* RHEA: 10191
